EC 4.1.1.28: aromatic-L-amino-acid decarboxylase (BRENDA) (part 10 of 11)
Reaction: L-Dopa = dopamine + CO2

Names used:
- 3,4-dihydroxyphenylalanine carboxylase; Rattus norvegicus [Ishida 2002]
- 3,4-Dihydroxyphenylalanine decarboxylase; Mus musculus, Tribolium castaneum [Lopez-Contreras 2008, Arakane 2009]
- 5-hydroxytryptophan hydroxylase; Mus musculus, Homo sapiens, Rattus norvegicus [Hadjiconstantinou 2008]
- 5HTP decarboxylase; Locusta migratoria [Nagy 2002]
- AAAC; Mus musculus [Duchemin 2010]
- AAAD; Macaca mulatta, Mus musculus, Homo sapiens, Rattus norvegicus [DeJesus 2005, Neff 2006, Hadjiconstantinou 2008, Ide 2010]
- AACD; Homo sapiens [Hofto 2008]
- AADC; Rattus norvegicus, Mus musculus, Drosophila melanogaster, Sus scrofa, Solanum lycopersicum, Cinchona calisaya, Catharanthus roseus, Cinchona officinalis, Camptotheca acuminata, Homo sapiens, Caenorhabditis elegans, Felis catus, Macaca mulatta, Callithrix jacchus, Vitis vinifera x Vitis riparia, Azumapecten farreri, Ascaris suum [Husebye 2000, Ishida 2002, Poulikakos 2001, Mura 2000, Facchini 2000, Hare 2004, Sun 2004, Doroudchi 2005, Brust 2004, Kubovcakova 2004, Bratland 2007, Kitahama 2007, Weihe 2006, Seta 2007, Candeloro 2007, Tehranian 2006, Verbeek 2007, Kokkinou 2008, Avgeris 2008, Ito 2008, Lee 2008, Jin 2008, Matsushita 2009, Lopez-Contreras 2008, Manegold 2009]
- AADC; further papers [Moreira-Rodrigues 2009, Cunningham 2008, Buck 2008, Vassiliou 2008, Blechingberg 2010, Gil 2010, Tayarani-Binazir 2010, Kitahama 2009, Allen 2010, Allen 2009, Chalatsa 2011a, Pan 2012, Zhou 2011, Hoefig 2012, Chaudhuri 1988, Bertoldi 2014, Ren 2017, Portaro 2018, Sanchez-Jimenez 2016]
- AADC1A; Solanum lycopersicum [Tieman 2006]
- AADC1B; Solanum lycopersicum [Tieman 2006]
- AADC393 (isoform); Sus scrofa [Blechingberg 2010]
- AADC438 (isoform); Sus scrofa [Blechingberg 2010]
- AADC486 (isoform); Sus scrofa [Blechingberg 2010]
- Alt-DDC (alternative DDC protein isoform); Homo sapiens [Chalatsa 2011a]
- aromatic acid acid decarboxylase; Macaca mulatta [Weihe 2006]
- Aromatic amino acid decarboxylase; Dirofilaria immitis, Rattus norvegicus, Homo sapiens, Gallus gallus, Didelphis aurita, Vitis vinifera x Vitis riparia [Tang 2001, Tehranian 2006, Hofto 2008, Buck 2008, da Silva 2009, Pan 2012]
- aromatic amino acid decarboxylase 1A; Solanum lycopersicum [Tieman 2006]
- aromatic amino acid decarboxylase 1B; Solanum lycopersicum [Tieman 2006]
- Aromatic L-amino acid decarboxylase; Rattus norvegicus, Penicillium raistrickii, Homo sapiens, Mus musculus, Micrococcus percitreus [Husebye 2000, Ishida 2002, Niedens 1999, Siaterli 2003, Mura 2000, Verbeek 2007, Kokkinou 2008, Avgeris 2008, Hadjiconstantinou 2008, Ito 2008, Lee 2008, Jin 2008, Matsushita 2009, Lopez-Contreras 2008, Manegold 2009, Moreira-Rodrigues 2009, Cunningham 2008, Vassiliou 2008, Eberling 2008, Duchemin 2010, Nakazawa 1981b, Nakazawa 1985, Nakazawa 1987b, Nakazawa 1974b, Ren 2017]
- Aromatic L-amino acid decarboxylase; further papers [Sanchez-Jimenez 2016]
- aromatic L-aminoacid decarboxylase; Homo sapiens [Portaro 2018]
- aromatic-L-amino-acid decarboxylase; Mus musculus [Poulikakos 2001]
- CrTDC; Catharanthus roseus [Facchini 2000]
- DDC; Sus scrofa, Ceratitis capitata, Tenebrio molitor, Homo sapiens, Drosophila melanogaster, Aedes aegypti, Bombyx mori, Manduca sexta, Mythimna separata, Mamestra brassicae, Anopheles gambiae, Mus musculus, Oryzias latipes, Gallus gallus, Didelphis aurita, Tribolium castaneum, Azumapecten farreri, Danio rerio, Rattus norvegicus [Borri Voltattorni 2002, Bertoldi 2000, Bertoldi 2003, Poulikakos 2002, Kim 2000, Siaterli 2003, Facchini 2000, Hodgetts 2006, Wafa 2007, Uccella 2006, Margiotti 2007, Bertoldi 2008, Kokkinou 2008, Avgeris 2008, Paskewitz 2008, Sideri 2008, Traeger 2008, Lopez-Contreras 2008, Fujimori 2009, Menheniott 2008, Davis 2008, Vassiliou 2008, Bertoldi 2009, Lin 2010, Ide 2010]
- DDC; further papers [Hiruma 2009, da Silva 2009, Arakane 2009, Kokkinou 2009, Giegling 2009, Kontos 2010, Lin 2011, Chalatsa 2011a, Chalatsa 2011b, Zhou 2011, Zhou 2012, Shih 2013, Bertoldi 2014, Portaro 2018, Sanchez-Jimenez 2016]
- DDC (human DDC gene undergoes complex processing leading to the formation of multiple mRNA isoforms. Alternative splicing within its 5'-untranslated region leads to the formation of two mRNA types, neural (N1 exon) and non-neural (L1 exon) type. Neural type DDC transcript which lacks exon 3 and the alternative 37 kD alt-DDC protein isoform which lacks exons 10-15 but includes an alternative exon 10 in human peripheral leukocytes.); Homo sapiens [Kokkinou 2008]
- Di-ADC; Dirofilaria immitis [Tang 2001]
- dopa decarboxilase; Homo sapiens [Sanchez-Jimenez 2016]
- DOPA decarboxylase; Sus scrofa, Tenebrio molitor, Locusta migratoria, Drosophila melanogaster, Aedes aegypti, Ceratitis capitata, Bombyx mori, Manduca sexta, Mythimna separata, Mamestra brassicae, Homo sapiens, Mus musculus, Rattus norvegicus, Anopheles gambiae, Oryzias latipes, Callithrix jacchus, Azumapecten farreri [Borri Voltattorni 2002, Bertoldi 2000, Bertoldi 2003, Kim 2000, Nagy 2002, Hodgetts 2006, Uccella 2006, Verbeek 2007, Bertoldi 2008, Hadjiconstantinou 2008, Paskewitz 2008, Sideri 2008, Traeger 2008, Fujimori 2009, Menheniott 2008, Davis 2008, Bertoldi 2009, Lin 2010, Ide 2010, Tayarani-Binazir 2010, Hiruma 2009, Allen 2010, Allen 2009, Giegling 2009, Zhou 2011]
- DOPA decarboxylase; further papers [Barboni 1981, Bertoldi 2014]
- DOPA/5HTP decarboxylase; Locusta migratoria [Nagy 2002]
- dopamine decarboxylase; Homo sapiens [Portaro 2018]
- EC 4.1.1.26 (formerly); Drosophila melanogaster, Aedes aegypti, Ceratitis capitata, Bombyx mori, Manduca sexta, Mythimna separata, Mamestra brassicae, Tenebrio molitor [Hodgetts 2006]
- EC 4.1.1.27 (formerly); Solanum lycopersicum, Cinchona calisaya, Catharanthus roseus, Cinchona officinalis, Camptotheca acuminata [Facchini 2000]
- HsDDC; Homo sapiens [Facchini 2000]
- L-3,4-Dihydroxyphenylalanine decarboxylase; Homo sapiens [Siaterli 2003, Kokkinou 2008, Kokkinou 2009]
- L-amino acid decarboxylase; Drosophila melanogaster, Sus scrofa, Solanum lycopersicum, Cinchona calisaya, Catharanthus roseus, Cinchona officinalis, Camptotheca acuminata, Homo sapiens, Ascaris suum, Rattus norvegicus [Facchini 2000, Chaudhuri 1988, Ren 2017]
- L-amino-acid decarboxylase; Rattus norvegicus [Gil 2010]
- L-aromatic aminoacid decarboxylase; Sus scrofa [Barboni 1981]
- L-DOPA decarboxylase; Ceratitis capitata, Mus musculus, Homo sapiens, Drosophila melanogaster, Sus scrofa, Gallus gallus, Didelphis aurita, Azumapecten farreri [Poulikakos 2002, Poulikakos 2001, Siaterli 2003, Facchini 2000, Wafa 2007, Margiotti 2007, Kokkinou 2008, Avgeris 2008, Vassiliou 2008, da Silva 2009, Kokkinou 2009, Kontos 2010, Lin 2011, Chalatsa 2011a, Chalatsa 2011b, Zhou 2011]
- L-Tryptophan decarboxylase; Solanum lycopersicum, Cinchona calisaya, Catharanthus roseus, Cinchona officinalis, Camptotheca acuminata [Facchini 2000, Sangwan 1998]
- neural-type DDC (isoform); Homo sapiens [Chalatsa 2011a]
- non-neural DDC (isoform); Homo sapiens [Chalatsa 2011a]
- PP_2552; Pseudomonas putida [Koyanagi 2012]
- TDC; Solanum lycopersicum, Cinchona calisaya, Catharanthus roseus, Cinchona officinalis, Camptotheca acuminata, Nicotiana tabacum, Oryza sativa, Mitragyna speciosa [Facchini 2000, Di Fiore 2002, Campos-Tamayo 2008, Ishihara 2011, Charoonratana 2013, Pandey 2016, Liu 2014, Sangwan 1998, Soltani 2020]
- TDC2; Camptotheca acuminata [Facchini 2000]
- Tenebrio Dopa decarboxylase; Tenebrio molitor [Kim 2000]
- Trp decarboxylase; Nicotiana tabacum [Di Fiore 2002]
- Tryptophan decarboxylase; Nicotiana tabacum, Catharanthus roseus, Mus musculus, Homo sapiens, Rattus norvegicus, Oryza sativa [Di Fiore 2002, Campos-Tamayo 2008, Hadjiconstantinou 2008, Ishihara 2011, Pandey 2016, Liu 2014, Soltani 2020]
- tryptophan decarboxylase-1; Camptotheca acuminata [Facchini 2000]
- tryptophan decarboxylase-2; Camptotheca acuminata [Facchini 2000]
- Tydc9; Papaver somniferum [Torrens-Spence 2013a, Torrens-Spence 2013b]

References:
[Borri Voltattorni 2002] Borri Voltattorni, C.; Bertoldi, M.; Bianconi, S.; Deng, W.p.; Wong, K.; Kim, I.; Herbert, B.; Kirk, K.L. Behavior of fluorinated analogs of L-(3,4-dihydroxyphenyl)alanine and L-threo-(3,4-dihydroxyphenyl)serine as substrates for Dopa decarboxylase (2002), Biochem. Biophys. Res. Commun., 295, 107-111.
[Bertoldi 2000] Bertoldi, M.; Borri Voltattorni, C. Reaction of dopa decarboxylase with L-aromatic amino acids under aerobic and anaerobic conditions (2000), Biochem. J., 352, 533-538.
[Bertoldi 2003] Bertoldi, M.; Borri Voltattorni, C. Reaction and substrate specificity of recombinant pig kidney DOPA decarboxylase under aerobic and anaerobic conditions (2003), Biochim. Biophys. Acta, 1647, 42-47.
[Poulikakos 2002] Poulikakos, P.; Vassilacopoulou, D.; Fragoulis, E.G. A membrane-associated form of L-DOPA decarboxylase in the white prepuparium and adult eclosion developmental stages of the mediterranean fruit fly, Ceratitis capitata (2002), Biogenic Amines, 17, 15-24.
[Tang 2001] Tang, L.; Frank, G. Identification and characterization of an aromatic amino acid decarboxylase from the filarial nematode, Dirofilaria immitis (2001), Biol. Chem., 382, 115-122.
[Husebye 2000] Husebye, E.S.; Boe, A.S.; Rorsman, F.; Kaempe, O.; Aakvaag, A.; Rygh, T.; Flatmark, T.; Haavik, J. Inhibition of aromatic L-amino acid decarboxylase activity by human autoantibodies (2000), Clin. Exp. Immunol., 120, 420-423.
[Kim 2000] Kim, M.H.; Joo, C.H.; Cho, M.Y.; Kwon, T.H.; Lee, K.M.; Natori, S.; Lee, T.H.; Lee, B.L. Bacterial-injection-induced syntheses of N-beta-alanyldopamine and DOPA decarboxylase in the hemolymph of coleopteran insect, Tenebrio molitor larvae (2000), Eur. J. Biochem., 267, 2599-2608.
[Ishida 2002] Ishida, Y.; Yokoyama, C.; Inatomi, T.; Yagita, K.; Dong, X.; Yan, L.; Yamaguchi, S.; Nagatsu, I.; Komori, T.; Kitahama, K.; Okamura, H. Circadian rhythm of aromatic L-amino acid decarboxylase in the rat suprachiasmatic nucleus: gene expression and decarboxylating activity in clock oscillating cells (2002), Genes Cells, 7, 447-459.
[Niedens 1999] Niedens, B.R.; Parker, S.R.; Stierle, D.B.; Stierle, A.A. First fungal aromatic L-amino acid decarboxylase from a paclitaxel-producing Penicillium raistrickii (1999), Mycologia, 91, 619-626.
[Nagy 2002] Nagy, L.; Hiripi, L. Role of tyrosine, DOPA and decarboxylase enzymes in the synthesis of monoamines in the brain of the locust (2002), Neurochem. Int., 41, 9-16.
[Poulikakos 2001] Poulikakos, P.; Vassilacopoulou, D.; Fragoulis, E.G. L-DOPA decarboxylase association with membranes in mouse brain (2001), Neurochem. Res., 26, 479-485.
[Siaterli 2003] Siaterli, M.Z.; Vassilacopoulou, D.; Fragoulis, E.G. Cloning and expression of human placental L-Dopa decarboxylase (2003), Neurochem. Res., 28, 797-803.
[Mura 2000] Mura, A.; Linder, J.C.; Young, S.J.; Groves, P.M. Striatal cells containing aromatic L-amino acid decarboxylase: an immunohistochemical comparison with other classes of striatal neurons (2000), Neuroscience, 98, 501-511.
[Facchini 2000] Facchini, P.J.; Huber-Allanach, K.L.; Tari, L.W. Plant aromatic L-amino acid decarboxylases: evolution, biochemistry, regulation, and metabolic engineering applications (2000), Phytochemistry, 54, 121-138.
[Di Fiore 2002] Di Fiore, S.; Li, Q.; Leech, M.J.; Schuster, F.; Emans, N.; Fischer, R.; Schillberg, S. Targeting tryptophan decarboxylase to selected subcellular compartments of tobacco plants affects enzyme stability and in vivo function and leads to a lesion-mimic phenotype (2002), Plant Physiol., 129, 1160-1169.
[Hare 2004] Hare, E.E.; Loer, C.M. Function and evolution of the serotonin-synthetic bas-1 gene and other aromatic amino acid decarboxylase genes in Caenorhabditis (2004), BMC Evol. Biol., 4, 24.
[DeJesus 2005] DeJesus, O.T.; Flores, L.G.; Murali, D.; Converse, A.K.; Bartlett, R.M.; Barnhart, T.E.; Oakes, T.R.; Nickles, R.J. Aromatic L-amino acid decarboxylase turnover in vivo in rhesus macaque striatum: a microPET study (2005), Brain Res., 1054, 55-60.
[Sun 2004] Sun, M.; Kong, L.; Wang, X.; Holmes, C.; Gao, Q.; Zhang, G.R.; Pfeilschifter, J.; Goldstein, D.S.; Geller, A.I. Coexpression of tyrosine hydroxylase, GTP cyclohydrolase I, aromatic amino acid decarboxylase, and vesicular monoamine transporter 2 from a helper virus-free herpes simplex virus type 1 vector supports high-level, long-term biochemical and behavioral correction of a rat model of Parkinson's disease (2004), Hum. Gene Ther., 15, 1177-1196.
[Doroudchi 2005] Doroudchi, M.M.; Liauw, J.; Heaton, K.; Zhen, Z.; Forsayeth, J.R. Adeno-associated virus-mediated gene transfer of human aromatic L-amino acid decarboxylase protects mixed striatal primary cultures from L-DOPA toxicity (2005), J. Neurochem., 93, 634-640.
[Neff 2006] Neff, N.H.; Wemlinger, T.A.; Duchemin, A.M.; Hadjiconstantinou, M. Clozapine modulates aromatic L-amino acid decarboxylase activity in mouse striatum (2006), J. Pharmacol. Exp. Ther., 317, 480-487.
[Brust 2004] Brust, P.; Walter, B.; Hinz, R.; Fuchtner, F.; Muller, M.; Steinbach, J.; Bauer, R. Developmental changes in the activities of aromatic amino acid decarboxylase and catechol-O-methyl transferase in the porcine brain: a positron emission tomography study (2004), Neurosci. Lett., 364, 159-163.
[Kubovcakova 2004] Kubovcakova, L.; Krizanova, O.; Kvetnansky, R. Identification of the aromatic L-amino acid decarboxylase gene expression in various mice tissues and its modulation by immobilization stress in stellate ganglia (2004), Neuroscience, 126, 375-380.
[Hodgetts 2006] Hodgetts, R.B.; OKeefe, S.L. Dopa decarboxylase: a model gene-enzyme system for studying development, behavior, and systematics (2006), Annu. Rev. Entomol., 51, 259-284.
[Bratland 2007] Bratland, E.; Wolff, A.S.; Haavik, J.; Kaempe, O.; Skoeldberg, F.; Perheentupa, J.; Bredholt, G.; Knappskog, P.M.; Husebye, E.S. Epitope mapping of human aromatic L-amino acid decarboxylase (2007), Biochem. Biophys. Res. Commun., 353, 692-698.
[Kitahama 2007] Kitahama, K.; Geffard, M.; Araneda, S.; Arai, R.; Ogawa, K.; Nagatsu, I.; Pequignot, J.M. Localization of L-DOPA uptake and decarboxylating neuronal structures in the cat brain using dopamine immunohistochemistry (2007), Brain Res., 1167, 56-70.
[Weihe 2006] Weihe, E.; Depboylu, C.; Schuetz, B.; Schaefer, M.K.; Eiden, L.E. Three types of tyrosine hydroxylase-positive CNS neurons distinguished by Dopa decarboxylase and VMAT2 co-expression (2006), Cell. Mol. Neurobiol., 26, 659-678.
[Seta 2007] Seta, Y.; Kataoka, S.; Toyono, T.; Toyoshima, K. Immunohistochemical localization of aromatic L-amino acid decarboxylase in mouse taste buds and developing taste papillae (2007), Histochem. Cell Biol., 127, 415-422.
[Wafa 2007] Wafa, L.A.; Palmer, J.; Fazli, L.; Hurtado-Coll, A.; Bell, R.H.; Nelson, C.C.; Gleave, M.E.; Cox, M.E.; Rennie, P.S. Comprehensive expression analysis of L-dopa decarboxylase and established neuroendocrine markers in neoadjuvant hormone-treated versus varying Gleason grade prostate tumors (2007), Hum. Pathol., 38, 161-170.
[Candeloro 2007] Candeloro, P.; Voltattorni, C.B.; Perniola, R.; Bertoldi, M.; Betterle, C.; Mannelli, M.; Giordano, R.; De Bellis, A.; Tiberti, C.; Laureti, S.; Santeusanio, F.; Falorni, A. Mapping of human autoantibody epitopes on aromatic L-amino acid decarboxylase (2007), J. Clin. Endocrinol. Metab., 92, 1096-1105.
[Uccella 2006] Uccella, S.; Cerutti, R.; Vigetti, D.; Furlan, D.; Oldrini, R.; Carnevali, I.; Pelosi, G.; La Rosa, S.; Passi, A.; Capella, C. Histidine decarboxylase, DOPA decarboxylase, and vesicular monoamine transporter 2 expression in neuroendocrine tumors: immunohistochemical study and gene expression analysis (2006), J. Histochem. Cytochem., 54, 863-875.
[Tehranian 2006] Tehranian, R.; Montoya, S.E.; Van Laar, A.D.; Hastings, T.G.; Perez, R.G. Alpha-synuclein inhibits aromatic amino acid decarboxylase activity in dopaminergic cells (2006), J. Neurochem., 99, 1188-1196.
[Margiotti 2007] Margiotti, K.; Wafa, L.A.; Cheng, H.; Novelli, G.; Nelson, C.C.; Rennie, P.S. Androgen-regulated genes differentially modulated by the androgen receptor coactivator L-dopa decarboxylase in human prostate cancer cells (2007), Mol. Cancer, 6, 38.
[Verbeek 2007] Verbeek, M.M.; Geurtz, P.B.; Willemsen, M.A.; Wevers, R.A. Aromatic L-amino acid decarboxylase enzyme activity in deficient patients and heterozygotes (2007), Mol. Genet. Metab., 90, 363-369.
[Tieman 2006] Tieman, D.; Taylor, M.; Schauer, N.; Fernie, A.R.; Hanson, A.D.; Klee, H.J. Tomato aromatic amino acid decarboxylases participate in synthesis of the flavor volatiles 2-phenylethanol and 2-phenylacetaldehyde (2006), Proc. Natl. Acad. Sci. USA, 103, 8287-8292.
[Campos-Tamayo 2008] Campos-Tamayo, F.; Hernandez-Dominguez, E.; Vazquez-Flota, F. Vindoline formation in shoot cultures of Catharanthus roseus is synchronously activated with morphogenesis through the last biosynthetic step (2008), Ann. Bot., 102, 409-415.
[Bertoldi 2008] Bertoldi, M.; Cellini, B.; Montioli, R.; Borri Voltattorni, C. Insights into the mechanism of oxidative deamination catalyzed by DOPA decarboxylase (2008), Biochemistry, 47, 7187-7195.
[Kokkinou 2008] Kokkinou, I.; Nikolouzou, E.; Hatzimanolis, A.; Fragoulis, E.G.; Vassilacopoulou, D. Expression of enzymatically active L-DOPA decarboxylase in human peripheral leukocytes (2008), Blood Cells Mol. Dis., 42, 92-98.
[Avgeris 2008] Avgeris, M.; Koutalellis, G.; Fragoulis, E.G.; Scorilas, A. Expression analysis and clinical utility of L-Dopa decarboxylase (DDC) inprostate cancer (2008), Clin. Biochem., 41, 1140-1149.
[Hadjiconstantinou 2008] Hadjiconstantinou, M.; Neff, N.H. Enhancing aromatic L-amino acid decarboxylase activity: implications for L-DOPA treatment in Parkinsons disease (2008), CNS Neurosci. Ther., 14, 340-351.
[Paskewitz 2008] Paskewitz, S.M.; Andreev, O. Silencing the genes for dopa decarboxylase or dopachrome conversion enzyme reduces melanization of foreign targets in Anopheles gambiae (2008), Comp. Biochem. Physiol. B, 150, 403-408.
[Ito 2008] Ito, S.; Nakayama, T.; Ide, S.; Ito, Y.; Oguni, H.; Goto, Y.; Osawa, M. Aromatic L-amino acid decarboxylase deficiency associated with epilepsy mimicking non-epileptic involuntary movements (2008), Dev. Med. Child Neurol., 50, 876-878.
[Lee 2008] Lee, H.F.; Tsai, C.R.; Chi, C.S.; Chang, T.M.; Lee, H.J. Aromatic l-amino acid decarboxylase deficiency in Taiwan (2008), Eur. J. Paediatr. Neurol., 13, 135-140.
[Jin 2008] Jin, C.M.; Yang, Y.J.; Huang, H.S.; Lim, S.C.; Kai, M.; Lee, M.K. Induction of dopamine biosynthesis by l-DOPA in PC12 cells: implications of L-DOPA influx and cyclic AMP (2008), Eur. J. Pharmacol., 591, 88-95.
[Matsushita 2009] Matsushita, N.; Misu, Y.; Goshima, Y. In vivo antagonism of the behavioral responses to L-3-,4-dihydroxyphenylalanine by L-3-,4-dihydroxyphenylalanine cyclohexyl ester in conscious rats (2009), Eur. J. Pharmacol., 605, 109-113.
[Sideri 2008] Sideri, M.; Tsakas, S.; Markoutsa, E.; Lampropoulou, M.; Marmaras, V.J. Innate immunity in insects: surface-associated dopa decarboxylase-dependent pathways regulate phagocytosis, nodulation and melanization in medfly haemocytes (2008), Immunology, 123, 528-537.
[Traeger 2008] Traeger, C.; Vernby, A.; Kullman, A.; Ora, I.; Kogner, P.; Kagedal, B. mRNAs of tyrosine hydroxylase and dopa decarboxylase but not of GD2 synthase are specific for neuroblastoma minimal disease and predicts outcome for children with high-risk disease when measured at diagnosis (2008), Int. J. Cancer, 123, 2849-2855.
[Hofto 2008] Hofto, L.R.; Lee, C.E.; Cafiero, M. The importance of aromatic-type interactions in serotonin synthesis: Protein-ligand interactionsin tryptophan hydroxylase and aromatic amino acid decarboxylase (2008), J. Comput. Chem., 30, 1111-1115.
[Lopez-Contreras 2008] Lopez-Contreras, A.J.; Galindo, J.D.; Lopez-Garcia, C.; Castells, M.T.; Cremades, A.; Penafiel, R. Opposite sexual dimorphism of 3,4-dihydroxyphenylalanine decarboxylase in the kidney and small intestine of mice (2008), J. Endocrinol., 196, 615-624.
[Manegold 2009] Manegold, C.; Hoffmann, G.F.; Degen, I.; Ikonomidou, H.; Knust, A.; Laass, M.W.; Pritsch, M.; Wilichowski, E.; Hoerster, F. Aromatic L-amino acid decarboxylase deficiency: clinical features, drug therapy and follow-up (2009), J. Inherit. Metab. Dis., 32, 371-380.
[Moreira-Rodrigues 2009] Moreira-Rodrigues, M.; Sampaio-Maia, B.; Pestana, M. Renal dopaminergic system activity in rat remnant kidney up to twenty-six weeks after surgery (2009), Life Sci., 84, 409-414.
[Fujimori 2009] Fujimori, K.E. Characterization of the regulatory region of the dopa decarboxylase dene in Medaka: an in vivo green fluorescent protein reporter assay combined with a simple TA-cloning method (2009), Mol. Biotechnol., 41, 224-235.
[Menheniott 2008] Menheniott, T.R.; Woodfine, K.; Schulz, R.; Wood, A.J.; Monk, D.; Giraud, A.S.; Baldwin, H.S.; Moore, G.E.; Oakey, R.J. Genomic imprinting of Dopa decarboxylase in heart and reciprocal allelic expression with neighboring Grb10 (2008), Mol. Cell. Biol., 28, 386-396.
[Davis 2008] Davis, M.M.; Primrose, D.A.; Hodgetts, R.B. A member of the p38 mitogen-activated protein kinase family is responsible for transcriptional induction of Dopa decarboxylase in the epidermis of Drosophila melanogaster during the innate immune response (2008), Mol. Cell. Biol., 28, 4883-4895.
[Cunningham 2008] Cunningham, J.; Pivirotto, P.; Bringas, J.; Suzuki, B.; Vijay, S.; Sanftner, L.; Kitamura, M.; Chan, C.; Bankiewicz, K.S. Biodistribution of adeno-associated virus type-2 in nonhuman primates after convection-enhanced delivery to brain (2008), Mol. Ther., 16, 1267-1275.
[Buck 2008] Buck, K.; Ferger, B. Intrastriatal inhibition of aromatic amino acid decarboxylase prevents L-DOPA-induced dyskinesia: A bilateral reverse in vivo microdialysis study in 6-hydroxydopamine lesioned rats (2008), Neurobiol. Dis., 29, 210-220.
[Vassiliou 2008] Vassiliou, A.G.; Fragoulis, E.G.; Vassilacopoulou, D. Detection, purification and identification of an endogenous inhibitor of L-dopa decarboxylase activity from human placenta (2008), Neurochem. Res., 34, 1089-1100.
[Eberling 2008] Eberling, J.L.; Jagust, W.J.; Christine, C.W.; Starr, P.; Larson, P.; Bankiewicz, K.S.; Aminoff, M.J. Results from a phase I safety trial of hAADC gene therapy for Parkinson disease (2008), Neurology, 70, 1980-1983.
[Bertoldi 2009] Bertoldi, M.; Voltattorni, C.B. Multiple roles of the active site lysine of Dopa decarboxylase (2009), Arch. Biochem. Biophys., 488, 130-139.
[Lin 2010] Lin, Y.L.; Gao, J. Internal proton transfer in the external pyridoxal 5'-phosphate Schiff base in dopa decarboxylase (2010), Biochemistry, 49, 84-94.
[Ide 2010] Ide, S.; Sasaki, M.; Kato, M.; Shiihara, T.; Kinoshita, S.; Takahashi, J.Y.; Goto, Y. Abnormal glucose metabolism in aromatic L-amino acid decarboxylase deficiency (2010), Brain Dev., 32, 506-510.
[Blechingberg 2010] Blechingberg, J.; Holm, I.E.; Johansen, M.G.; B?rglum, A.D.; Nielsen, A.L. Aromatic L-amino acid decarboxylase expression profiling and isoform detection in the developing porcine brain (2010), Brain Res., 1308, 1-13.
[Gil 2010] Gil, S.; Park, C.; Lee, J.; Koh, H. The roles of striatal serotonin and L-amino-acid decarboxylase on L-DOPA-induced dyskinesia in a hemiparkinsonian rat model (2010), Cell. Mol. Neurobiol., 30, 817-825.
[Tayarani-Binazir 2010] Tayarani-Binazir, K.A.; Jackson, M.J.; Fisher, R.; Zoubiane, G.; Rose, S.; Jenner, P. The timing of administration, dose dependence and efficacy of dopa decarboxylase inhibitors on the reversal of motor disability produced by L-DOPA in the MPTP-treated common marmoset (2010), Eur. J. Pharmacol., 635, 109-116.
[Hiruma 2009] Hiruma, K.; Riddiford, L.M. The molecular mechanisms of cuticular melanization: the ecdysone cascade leading to dopa decarboxylase expression in Manduca sexta (2009), Insect Biochem. Mol. Biol., 39, 245-253.
[da Silva 2009] da Silva, R.T.; Hokoc, J.N.; de Mello, F.G.; Gardino, P.F. Differential immunodetection of L-DOPA decarboxylase and tyrosine hydroxylase in the vertebrate retina (2009), Int. J. Dev. Neurosci., 27, 469-476.
[Arakane 2009] Arakane, Y.; Lomakin, J.; Beeman, R.W.; Muthukrishnan, S.; Gehrke, S.H.; Kanost, M.R.; Kramer, K.J. Molecular and functional analyses of amino acid decarboxylases involved in cuticle tanning in Tribolium castaneum (2009), J. Biol. Chem., 284, 16584-16594.
[Kitahama 2009] Kitahama, K.; Ikemoto, K.; Jouvet, A.; Araneda, S.; Nagatsu, I.; Raynaud, B.; Nishimura, A.; Nishi, K.; Niwa, S. Aromatic L-amino acid decarboxylase-immunoreactive structures in human midbrain, pons, and medulla (2009), J. Chem. Neuroanat., 38, 130-140.
[Allen 2010] Allen, G.F.; Neergheen, V.; Oppenheim, M.; Fitzgerald, J.C.; Footitt, E.; Hyland, K.; Clayton, P.T.; Land, J.M.; Heales, S.J. Pyridoxal 5’-phosphate deficiency causes a loss of aromatic L-amino acid decarboxylase in patients and human neuroblastoma cells, implications for aromatic L-amino acid decarboxylase and vitamin B(6) deficiency states (2010), J. Neurochem., 114, 87-96.
[Kokkinou 2009] Kokkinou, I.; Fragoulis, E.G.; Vassilacopoulou, D. The U937 macrophage cell line expresses enzymatically active L-Dopa decarboxylase (2009), J. Neuroimmunol., 216, 51-58.
[Allen 2009] Allen, G.F.; Land, J.M.; Heales, S.J. A new perspective on the treatment of aromatic L-amino acid decarboxylase deficiency (2009), Mol. Genet. Metab., 97, 6-14.
[Giegling 2009] Giegling, I.; Moreno-De-Luca, D.; Calati, R.; Hartmann, A.M.; Moeller, H.J.; De Ronchi, D.; Rujescu, D.; Serretti, A. Tyrosine hydroxylase and DOPA decarboxylase gene variants in personality traits (2009), Neuropsychobiology, 59, 23-27.
[Kontos 2010] Kontos, C.K.; Papadopoulos, I.N.; Fragoulis, E.G.; Scorilas, A. Quantitative expression analysis and prognostic significance of L-DOPA decarboxylase in colorectal adenocarcinoma (2010), Br. J. Cancer, 102, 1384-1390.
[Lin 2011] Lin, Y.L.; Gao, J. Kinetic isotope effects of L-Dopa decarboxylase (2011), J. Am. Chem. Soc., 133, 4398-4403.
[Duchemin 2010] Duchemin, A.M.; Neff, N.H.; Hadjiconstantinou, M. Aromatic L-amino acid decarboxylase phosphorylation and activation by PKGIalpha in vitro (2010), J. Neurochem., 114, 542-552.
[Chalatsa 2011a] Chalatsa, I.; Nikolouzou, E.; Fragoulis, E.G.; Vassilacopoulou, D. L-Dopa decarboxylase expression profile in human cancer cells (2011), Mol. Biol. Rep., 38, 1005-1011.
[Pan 2012] Pan, Q.H.; Chen, F.; Zhu, B.Q.; Ma, L.Y.; Li, L.; Li, J.M. Molecular cloning and expression of gene encoding aromatic amino acid decarboxylase in Vidal blanc grape berries (2012), Mol. Biol. Rep., 39, 4319-4325.
[Chalatsa 2011b] Chalatsa, I.; Fragoulis, E.G.; Vassilacopoulou, D. Release of membrane-associated L-dopa decarboxylase from human cells (2011), Neurochem. Res., 36, 1426-1434.
[Ishihara 2011] Ishihara, A.; Nakao, T.; Mashimo, Y.; Murai, M.; Ichimaru, N.; Tanaka, C.; Nakajima, H.; Wakasa, K.; Miyagawa, H. Probing the role of tryptophan-derived secondary metabolism in defense responses against Bipolaris oryzae infection in rice leaves by a suicide substrate of tryptophan decarboxylase (2011), Phytochemistry, 72, 7-13.
[Zhou 2011] Zhou, Z.; Yang, J.; Wang, L.; Zhang, H.; Gao, Y.; Shi, X.; Wang, M.; Kong, P.; Qiu, L.; Song, L. A Dopa decarboxylase modulating the immune response of scallop Chlamys farreri (2011), PLoS ONE, 6, e18596.
[Charoonratana 2013] Charoonratana, T.; Wungsintaweekul, J.; Keawpradub, N.; Verpoorte, R. Molecular cloning and expression of tryptophan decarboxylase from Mitragyna speciosa (2013), Acta Physiol. Plant., 35, 2611-2621.
[Zhou 2012] Zhou, Z.; Wang, L.; Shi, X.; Yue, F.; Wang, M.; Zhang, H.; Song, L. The expression of dopa decarboxylase and dopamine beta hydroxylase and their responding to bacterial challenge during the ontogenesis of scallop Chlamys farreri (2012), Fish Shellfish Immunol., 33, 67-74.
[Torrens-Spence 2013a] Torrens-Spence, M.P.; Liu, P.; Ding, H.; Harich, K.; Gillaspy, G.; Li, J. Biochemical evaluation of the decarboxylation and decarboxylation-deamination activities of plant aromatic amino acid decarboxylases (2013), J. Biol. Chem., 288, 2376-2387.
[Koyanagi 2012] Koyanagi, T.; Nakagawa, A.; Sakurama, H.; Yamamoto, K.; Sakurai, N.; Takagi, Y.; Minami, H.; Katayama, T.; Kumagai, H. Eukaryotic-type aromatic amino acid decarboxylase from the root colonizer Pseudomonas putida is highly specific for 3,4-dihydroxyphenyl-L-alanine, an allelochemical in the rhizosphere (2012), Microbiology, 158, 2965-2974.
[Hoefig 2012] Hoefig, C.S.; Renko, K.; Piehl, S.; Scanlan, T.S.; Bertoldi, M.; Opladen, T.; Hoffmann, G.F.; Klein, J.; Blankenstein, O.; Schweizer, U.; Koehrle, J. Does the aromatic L-amino acid decarboxylase contribute to thyronamine biosynthesis? (2012), Mol. Cell. Endocrinol., 349, 195-201.
[Shih 2013] Shih, D.F.; Hsiao, C.D.; Min, M.Y.; Lai, W.S.; Yang, C.W.; Lee, W.T.; Lee, S.J. Aromatic L-amino acid decarboxylase (AADC) is crucial for brain development and motor functions (2013), PLoS ONE, 8, e71741.
[Pandey 2016] Pandey, S.S.; Singh, S.; Babu, C.S.; Shanker, K.; Srivastava, N.K.; Shukla, A.K.; Kalra, A. Fungal endophytes of Catharanthus roseus enhance vindoline content by modulating structural and regulatory genes related to terpenoid indole alkaloid biosynthesis (2016), Sci. Rep., 6, 26583 .
[Liu 2014] Liu, J.; Zhu, J.; Tang, L.; Wen, W.; Lv, S.; Yu, R. Enhancement of vindoline and vinblastine production in suspension-cultured cells of Catharanthus roseus by artemisinic acid elicitation (2014), World J. Microbiol. Biotechnol., 30, 175-180 .
[Nakazawa 1981b] Nakazawa, H.; Kumagai, H.; Yamada, H. Aromatic L-amino acid decarboxylase from Micrococcus percitreus purification, crystallization and properties (1981), Agric. Biol. Chem., 45, 2543-2552 .
[Nakazawa 1985] Nakazawa, H. Decarboxylation reaction of alpha-methyl amino acid catalyzed by aromatic L-amino acid decarboxylase from Micrococcus percitreus (1985), Agric. Biol. Chem., 49, 159-165 .
[Nakazawa 1987b] Nakazawa, H. Inhibition of aromatic L-amino acid decarboxylase from Micrococcus percitreus by substrate analogs (1987), Agric. Biol. Chem., 51, 2531-2537 .
[Sangwan 1998] Sangwan, R.S.; Mishra, S.; Kumar, S. Direct fluorometry of phase-extracted tryptamine-based fast quantitative assay of L-tryptophan decarboxylase from Catharanthus roseus leaf (1998), Anal. Biochem., 255, 39-46 .
[Nakazawa 1974b] Nakazawa, H.; Kumagai, H.; Yamada, H. Constitutive aromatic L-amino acid decarboxylase from Micrococcus percitreus (1974), Biochem. Biophys. Res. Commun., 61, 75-82 .
[Barboni 1981] Barboni, E.; Borri Voltattorni, C.; DErme, M.; Fiori, A.; Minelli, A.; Rosei, M.; Turano, C. An abnormal reaction occurring in the presence of L-aromatic aminoacid decarboxylase (1981), Biochem. Biophys. Res. Commun., 99, 576-583 .
[Chaudhuri 1988] Chaudhuri, J.; Martin, R.; Donahue, M. Tryptophan hydroxylase and aromatic l-amino acid decarboxylase activities in the tissues of adult Ascaris suum (1988), Int. J. Parasitol., 18, 341-346 .
[Torrens-Spence 2013b] Torrens-Spence, M.P.; Liu, P.; Ding, H.; Harich, K.; Gillaspy, G.; Li, J. Biochemical evaluation of the decarboxylation and decarboxylation-deamination activities of plant aromatic amino acid decarboxylases (2013), J. Biol. Chem., 288, 2376-2387 .
[Bertoldi 2014] Bertoldi, M. Mammalian dopa decarboxylase structure, catalytic activity and inhibition (2014), Arch. Biochem. Biophys., 546, 1-7 .
[Ren 2017] Ren, L.Q.; Chen, M.; Hultborn, H.; Guo, S.; Zhang, Y.; Zhang, M. Heterogenic distribution of aromatic L-amino acid decarboxylase neurons in the rat spinal cord (2017), Front. Integr. Neurosci., 11, 31 .
[Portaro 2018] Portaro, S.; Gugliandolo, A.; Scionti, D.; Cammaroto, S.; Morabito, R.; Leonardi, S.; Fraggetta, F.; Bramanti, P.; Mazzon, E. When dysphoria is not a primary mental state a case report of the role of the aromatic L-aminoacid decarboxylase (2018), Medicine (Baltimore), 97, e10953 .
[Sanchez-Jimenez 2016] Sanchez-Jimenez, F.; Pino-Angeles, A.; Rodriguez-Lopez, R.; Morales, M.; Urdiales, J.L. Structural and functional analogies and differences between histidine decarboxylase and aromatic l-amino acid decarboxylase molecular networks biomedical implications (2016), Pharmacol. Res., 114, 90-102 .
[Soltani 2020] Soltani, N.; Nazarian-Firouzabadi, F.; Shafeinia, A.; Sadr, A.S.; Shirali, M. The expression of terpenoid indole alkaloid (TIAs) pathway genes in Catharanthus roseus in response to salicylic acid treatment (2020), Mol. Biol. Rep., 47, 7009-7016 .